Pathway figure: Proposed metabolic pathway of PCB95 in mice exposed to PCB95 based on the LC–HRMS analysis of intestinal content samples
Paper: Elucidating
the Metabolism of Chiral PCB95 in Wildtype
and Transgenic Mouse Models with Altered Cytochrome P450 Enzymes Using
Intestinal Content Screening. Xueshu Li, et al. Chem Res Toxicol. 2024 Dec 16;37(12). PMC11653397, F5
Candidate Homo sapiens genes, from OCR of the figure and alias matching: OGT, DHDH, COMT

Caption: Proposed metabolic pathway of PCB95 in mice exposed to PCB95 based on the LC–HRMS analysis of intestinal content samples. P450: cytochrome P450 enzyme; GST: glutathione-S-transferase; GT: gamma-glutamyl transferase; CG: cysteinglycinase; CSBL: cysteine S-conjugate beta-lyase; Ox.: oxidation; SULT: sulfotransferase; COMT: catechol-O-methyltransferase; EH: epoxide hydrolase; DHDH: dihydrodiol dehydrogenase; ERD: enhanced reductive dechlorination; ND: not detected in this study. The liver serves as the primary site for PCB95 metabolism, though other sites, including the lungs and gut microbiota, may also play a role in PCB metabolism
